Reaction: (R)-Chiral alcohol <=> (R)-Hemiketal
KEGG reaction R09310

Equation:
(R)-Chiral alcohol <=> (R)-Hemiketal

Compounds:
- (R)-Chiral alcohol (C18355, C16H15O5SR)
- (R)-Hemiketal (C18357, C16H15O5SR)

Substrate-product pairs:
- (R)-Chiral alcohol / (R)-Hemiketal (RC02484)

Pathways:
- Biosynthesis of type II polyketide products (map01057)
- Biosynthesis of secondary metabolites (map01110)

Orthologs:
- ketoreductase RED2 (gra6, RED2, K14633)
